Relations of Homo sapiens ADCYAP1 in Comparative Toxicogenomics Database, through Pathway Commons
Pathway Commons computed the links between genes from records about chemicals. Many just mean that two genes share a chemical or a treatment in the cited papers.

ADCYAP1 catalyses a step that precedes the step catalysed by AGT [PMID 19926922, 28235592]; AKR1C2 [PMID 11158055, 19926922]; AKR1C3 [PMID 19010312, 19926922, 20036328, 25463305]; AKR1C4 [PMID 11158055, 19926922]; AKR1D1 [PMID 18624455, 19926922]; CGA [PMID 7733904, 18401014, 19228890, 19603415, 19926922, 20610540 and 5 more]; CGB3 [PMID 7733904, 19541795]; CGB5 [PMID 7733904, 19541795]; CGB8 [PMID 7733904, 19541795]; CXCL8 [PMID 15780010, 19926922]; FSHB [PMID 15967414, 16837613, 17954979, 19228890, 19926922, 20660033 and 2 more]; INHBA [PMID 19926922, 20660033]; LHB [PMID 7733904, 15525572, 15967414, 16303614, 16522735, 17379658 and 10 more]; SRD5A1 [PMID 19926922, 23183084, 25463305]; TGFB1 [PMID 18635743, 19926922].
ADCYAP1 changes the state of ABCG5 [PMID 17055487, 19926922]; ABCG8 [PMID 17055487, 19926922]; AHR [PMID 10478797, 19926922]; AR [PMID 12676605, 17021048, 17804755, 19926922, 20438827]; ARRB2 [PMID 7733904, 25191754]; BID [PMID 19926922, 22615136, 23482746]; CARM1 [PMID 7733904, 20360387]; CASP3 [PMID 19926922, 23482746]; CDK2 [PMID 18850315, 19926922]; CDKN1A [PMID 18850315, 19926922]; CDKN1B [PMID 18850315, 19926922]; CHRNA4 [PMID 11517245, 19926922]; CHRNB2 [PMID 11517245, 19926922]; CRH [PMID 19926922, 20702571]; CRHR1 [PMID 19926922, 20702571]; CYP17A1 [PMID 14522586, 19926922]; CYP2C9 [PMID 19926922, 21768169]; DISC1 [PMID 7733904, 16293762]; EDN1 [PMID 19926922, 21795739]; ESR1 [PMID 7733904, 20360387]; ESR2 [PMID 19913605, 19926922]; FOXO1 [PMID 19926922, 21768169]; G6PC1 [PMID 19926922, 21768169]; GH1 [PMID 15772906, 19926922]; GLP1R [PMID 7733904, 25191754].
ADCYAP1 changes the state of GNRH1 [PMID 10566683, 19926922]; GRK2 [PMID 7733904, 25191754]; HNF4A [PMID 19926922, 21768169]; HRH2 [PMID 7733904]; HSD17B10 [PMID 19926922, 25526675]; IGF1 [PMID 15809018, 19926922]; IGFBP1 [PMID 19926922, 20085912, 26604029]; IGFBP2 [PMID 15809018, 19926922]; IGFBP3 [PMID 15809018, 19926922]; IL11 [PMID 19926922, 20074812]; IL12A [PMID 19926922, 20130130]; IL12B [PMID 19926922, 20130130]; IL6 [PMID 16134523, 17000234, 19926922, 22546503]; INHBA [PMID 7733904, 17636213, 19926922, 20074812]; LEP [PMID 16048798, 19926922]; MMP3 [PMID 16009159, 19926922]; MMP7 [PMID 16009159, 19926922]; NCOA1 [PMID 19926922, 21768169]; NR1I2 [PMID 14613717, 16054614, 19926922, 21291553]; NR1I3 [PMID 19926922, 21768169]; NR3C1 [PMID 16507850, 17509631, 18060946, 19926922]; ORM1 [PMID 8946472, 16901474, 19926922]; ORM2 [PMID 8946472, 19926922]; PCK1 [PMID 19926922, 21768169]; PDE4B [PMID 7733904, 16293762].
ADCYAP1 changes the state of PGR [PMID 1544902, 4375319, 7414049, 14579009, 14667981, 15189034 and 9 more]; PRL [PMID 7733904, 19926922, 20074812, 26604029, 32004626]; PTK2 [PMID 7733904, 12826277, 19926922, 21933904, 23482746]; RAP1B [PMID 7733904, 21693435]; SHBG [PMID 19926922, 25349334]; TFF1 [PMID 7733904, 20360387]; TGFB1 [PMID 16403803, 19926922]; VEGFA [PMID 16888808, 19926922].
ADCYAP1 controls production of 3',5'-cyclic AMP [PMID 7733904]; progesterone [PMID 19926922].
ADCYAP1 has its expression controlled by NOG [PMID 27188386].
ADCYAP1 is affected by 2-palmitoylglycerol [PMID 37199045]; 4,4'-sulfonyldiphenol [PMID 31601247]; 5-aza-2'-deoxycytidine [PMID 27901495]; Arsenic [PMID 25304211]; CGP 52608 [PMID 28238834]; acrylamide [PMID 32763439]; aflatoxin B1 [PMID 22100608]; arsenite(3-) [PMID 23974009]; atrazine [PMID 18585445]; belinostat [PMID 26272509, 27188386]; benzo[a]pyrene [PMID 27901495]; carmustine [PMID 15980968]; cyclosporin A [PMID 27989131]; dorsomorphin [PMID 27188386]; entinostat [PMID 27188386]; lead(0) [PMID 28903495]; panobinostat [PMID 26272509, 27188386]; sodium arsenite [PMID 29301061]; triclosan [PMID 30510588]; valproic acid [PMID 24383497, 25979313, 27188386]; vorinostat [PMID 26272509, 27188386].
ADCYAP1 is in a complex with RORA; VIPR2.